A drug

## Properties
* Formula: C4074H6282N1134O1274S68
* Exact mass: 93650.2648
* Mol weight: 93710.88
* Type: Peptide
* Sequence: AVPPYASENQ TCRDQEKEYY EPQHRICCSR CPPGTYVSAK CSRIRDTVCA TCAENSYNEH WNYLTICQLC RPCDPVMGLE EIAPCTSKRK TQCRCQPGMF CAAWALECTH CELLSDCPPG TEAELKDEVG KGNNHCVPCK AGHFQNTSSP SARCQPHTRC ENQGLVEAAP GTAQSDTTCK NPLEPLPPEM SGTMVDKTHT CPPCPAPELL GGPSVFLFPP KPKDTLMISR TPEVTCVVVD VSHEDPEVKF NWYVDGVEVH NAKTKPREEQ YNSTYRVVSV LTVLHQDWLN GKEYKCKVSN KALPAPIEKT ISKAKGQPRE PQVYTLPPSR DELTKNQVSL TCLVKGFYPS DIAVEWESNG QPENNYKTTP PVLDSDGSFF LYSKLTVDKS RWQQGNVFSC SVMHEALHNH YTQKSLSLSP G (Disulfide bridge: 12-27, 28-41, 31-49, 52-67, 70-85, 73-93, 95-101, 108-117, 111-136, 139-154, 160-179, 236-296, 342-400, 201-201', 204-204')

## Efficacy
* Anti-inflammatory, TNF inhibitor

## Targets
* LTB (TNFC, TNFSF3)

## Pathways of the targets
* Cytokine-cytokine receptor interaction (hsa04060)
* NF-kappa B signaling pathway (hsa04064)
* Rheumatoid arthritis (hsa05323)

Name of this drug: Baminercept (USAN/INN)
KEGG drug D08866
Also called: Baminercept alfa (USAN)

## Classification
* Target-based classification of drugs > Cytokines and receptors > Cytokines > Tumor necrosis factors > LTB (TNFC, TNFSF3)

## Comment
* Fusion protein
* Treatment of rheumatoid arthritis

## Cross-references
* CAS: 909110-25-4
* PubChem: 96025549
